MNXR197139: aerobic 5,6-dimethylbenzimidazole synthase

Reaction: FMNH2 (MNXM1107623) + O2 (MNXM735438) = dialurate (MNXM1363701) + 5,6-dimethylbenzimidazole (MNXM1531) + H(+) (MNXM1) + D-erythrose 4-phosphate (MNXM258)
Mass and charge balanced.
EC numbers: 1.13.11.79 (aerobic 5,6-dimethylbenzimidazole synthase)

The same reaction in each source database:
- ModelSEED rxn41287: O2 + FMNH2 = H+ + D-Erythrose4-phosphate + Dimethylbenzimidazole + dialurate
